Gene expression of c-FLIP ( TNFR1 signaling pathway )

Organism: Homo sapiens
Source: INOH (Pathway Commons 12) MI0032200

PMID: 16469705, 16537970

Steps, following the curated links (steps without a link are placed after those that make their inputs):

Step 1: Translocation
Reaction: c-FLIP (IGS_0000040) (RNA) [nucleus] → c-FLIP (IGS_0000040) (RNA) [cytosol]
PMID: 16537970, 16469705
Followed by: step 2

Step 2: Translation
Template: c-FLIP (IGS_0000040) (RNA)
Product: c-FLIP
Compartment: cytosol
Where:
  c-FLIP: any of CFLAR
PMID: 16537970, 16469705

Step 3: Binding
Reaction: NFkB {form 1} + c-FLIP gene → NFkB:Responsive element
Compartment: nucleus
Where:
  NFkB {form 1} = complex of p65, p50
  p65: any of RELA
  p50: any of NFKB1
  c-FLIP gene = complex of responsive element (DNA), cording region (IMR_0100839) (DNA)
  responsive element (DNA): any of IGS_0000021, IGS_0000019, IGS_0000018
  NFkB:Responsive element = complex of NFkB {form 1}, c-FLIP gene
PMID: 16469705, 16537970
Follows, from another pathway: IKK-NFkB cascade ( TNFR1 signaling pathway )

Genes (8): CFLAR, IGS_0000018, IGS_0000019, IGS_0000021, IGS_0000040, IMR_0100839, NFKB1, RELA